A drug

[Properties]
Formula: (C16H17N2O5S)2. 4H2O. Ca
Exact mass: 810.1765
Mol weight: 810.91

[Efficacy]
Antibacterial, Cell wall biosynthesis inhibitor

[Targets]
penicillin binding protein

[Pathways of the targets]
Peptidoglycan biosynthesis (ko00550)

[Interactions]
Drug interaction

[Class]
Antibacterial
DG01710  beta-Lactam antibiotic
DG01713  Penicillin skeleton group
DG01480  Penicillin
DG01778  beta-Lactamase sensitive penicillin

The drug described above: Phenoxymethylpenicillin calcium
KEGG drug D08360
Also called: Calcipen (TN)

[Classification]
Anatomical Therapeutic Chemical (ATC) classification > J ANTIINFECTIVES FOR SYSTEMIC USE > J01 ANTIBACTERIALS FOR SYSTEMIC USE > J01C BETA-LACTAM ANTIBACTERIALS, PENICILLINS > J01CE Beta-lactamase sensitive penicillins > J01CE02 Phenoxymethylpenicillin
Drug groups > Antibacterial > DG01710  beta-Lactam antibiotic > DG01713  Penicillin skeleton group > DG01480  Penicillin > DG00535  Phenoxymethylpenicillin
Drug groups > Antibacterial > DG01778  beta-Lactamase sensitive penicillin > DG00535  Phenoxymethylpenicillin
Antimicrobials > Antibacterials > Cell wall biosynthesis inhibitor, beta-lactam > beta-Lactamase sensitive penicillin

[Comment]
ATC code: J01CE02
Chemical structure group: DG00535
Product (DG00535): D00497<US>

[Cross-references]
PubChem: 96025046
LigandBox: D08360
